Pathway figure: Functional associations of genes selected as differentially expressed in patients with juvenile rheumatoid arthritis (JRA) and normal controls
Paper: Novel approaches to gene expression analysis of active polyarticular juvenile rheumatoid arthritis. James N Jarvis, et al. Arthritis Res Ther. 2004;6(1):R15-R32. PMC400410, F3
Candidate Homo sapiens genes, from OCR of the figure and alias matching: APP, CASP3, IFNG, MST1, PRR3, GNL1, FPR1, B2M, INS, TNF, MX1, SRC, PLN, CBL, AKT2, NPAT
Candidate Mus musculus genes, from OCR of the figure and alias matching: App, Casp3, Ifng, Mst1, Prr3, Gnl1, Fpr1, B2m, Tnf, Mx1, Src, Pln, Cbl, Akt2, Npat

Caption: Functional associations of genes selected as differentially expressed in patients with juvenile rheumatoid arthritis (JRA) and normal controls. Tabular data from differential expression analysis were analyzed using Pathway Assist software. The graphical output delineating a functionally related network of genes is shown. Genes that were expressed at higher levels in JRA patients are represented as red ovals. Genes expressed at higher levels in controls are represented as blue ovals. Major biologic processes related to these genes are represented as yellow rectangles. White ovals represent genes that are functionally related to the genes used for analysis. Upon addition of these genes, several functional connections among the genes being analyzed can be observed. Green squares signify that a defined regulatory relationship exits between genes. Blue squares signify that a putative regulatory relationship between genes has been identified but not biochemically defined. +, positive regulation; -, negative regulation.
